MNXR207237: reaction in the MetaNetX namespace

Reaction: hydrogencarbonate (MNXM1094693) [side 1] + S-Glutathionyl-Ethacrynic-Acid (MNXM1372797) [side 1] + taurochenodeoxycholate (MNXM731821) [side 2] = hydrogencarbonate (MNXM1094693) [side 2] + S-Glutathionyl-Ethacrynic-Acid (MNXM1372797) [side 2] + taurochenodeoxycholate (MNXM731821) [side 1]
Mass and charge balanced. Transport between compartments.

The same reaction in each source database:
- VMH r2165: Bicarbonate [cytosol] + taurochenodeoxycholate [extracellular] + S-Glutathionyl-Ethacrynic-Acid [cytosol] => Bicarbonate [extracellular] + taurochenodeoxycholate [cytosol] + S-Glutathionyl-Ethacrynic-Acid [extracellular]
